Reaction: L-Tyrosine + Glyoxylate <-> Glycine + 3-(4-Hydroxyphenyl)pyruvate (SABIO-RK)

Homo sapiens: kynurenine---oxoglutarate transaminase (EC 2.6.1.7), AADAT (Q8N5Z0). Source: Substrate specificity and structure of human aminoadipate aminotransferase/kynurenine aminotransferase II (PMID 18620547).
  - Glyoxylate + L-Tyrosine => 3-(4-Hydroxyphenyl)pyruvate + Glycine; cofactor Pyridoxal phosphate; rate law Michaelis-Menten; recombinant; pH 7.4, 37 °C; concentration(Glyoxylate) 0.03 M, Km(L-Tyrosine) 0.0018 ± 0.0002 M, concentration(Pyridoxal phosphate) 4e-05 M, concentration(unknown compound) 0.04 mg/ml, concentration(L-Tyrosine) 0.00047 to 0.03 M, kcat 2.192 ± 0.08667 s^-1, kcat/Km(L-Tyrosine) 1240 M^-1 s^-1